Vitamin B6 (pyridoxine) metabolism in Lactiplantibacillus plantarum
Subsystem of Ankrah2021 - Genome scale metabolic model of Drosophila gut microbe Lactobacillus plantarum (BioModels MODEL2002040006), a genome-scale metabolic model of Lactiplantibacillus plantarum. It holds 1 reaction and 1 gene.

reaction | equation | compartment | EC | gene rule | PMID
Pyridoxal 5-phosphate phosphatase | H2O + Pyridoxal 5-phosphate → Phosphate + Pyridoxal | cytoplasm | 3.1.3.74 | non-geneassociatedreaction | -